RHEA:48916: a ganglioside GM1b + CMP-N-acetyl-beta-neuraminate = a ganglioside GD1c + CMP + H(+)

Participants:
- a ganglioside GM1b [α-N-acetylneuraminosyl-(2→3)-β-D-galactosyl-(1→3)-N-acetyl-β-D-galactosaminyl-(1→4)-β-D-galactosyl-(1→4)-β-D-glucosyl-(1↔1')-ceramide(1−)]: CHEBI:90151; formula C41H66N3O31R2, charge -1; SMILES [1*][C@@H](O)[C@H](CO[C@@H]1O[C@H](CO)[C@@H](O[C@@H]2O[C@H](CO)[C@H](O[C@@H]3O[C@H](CO)[C@H](O)[C@H](O[C@@H]4O[C@H](CO)[C@H](O)[C@H](O[C@]5(C(=O)[O-])C[C@H](O)[C@@H](NC(C)=O)[C@H]([C@H](O)[C@H](O)CO)O5)[C@H]4O)[C@H]3NC(C)=O)[C@H](O)[C@H]2O)[C@H](O)[C@H]1O)NC([2*])=O
- CMP-N-acetyl-beta-neuraminate [CMP-N-acetyl-β-neuraminate(2−)]: CHEBI:57812; formula C20H29N4O16P, charge -2; SMILES CC(=O)N[C@H]1[C@H]([C@H](O)[C@H](O)CO)O[C@](OP(=O)([O-])OC[C@H]2O[C@@H](n3ccc(N)nc3=O)[C@H](O)[C@@H]2O)(C(=O)[O-])C[C@@H]1O
- a ganglioside GD1c [α-Neu5Ac-(2→8)-α-Neu5Ac-(2→3)-β-D-Gal-(1→3)-β-D-GalNac-(1→4)-β-D-Gal-(1→4)-β-D-Glc-(1↔1')-ceramide(2−)]: CHEBI:90856; formula C52H82N4O39R2, charge -2; SMILES [1*][C@@H](O)[C@H](CO[C@@H]1O[C@H](CO)[C@@H](O[C@@H]2O[C@H](CO)[C@H](O[C@@H]3O[C@H](CO)[C@H](O)[C@H](O[C@@H]4O[C@H](CO)[C@H](O)[C@H](O[C@]5(C(=O)[O-])C[C@H](O)[C@@H](NC(C)=O)[C@H]([C@H](O)[C@@H](CO)O[C@]6(C(=O)[O-])C[C@H](O)[C@@H](NC(C)=O)[C@H]([C@H](O)[C@H](O)CO)O6)O5)[C@H]4O)[C@H]3NC(C)=O)[C@H](O)[C@H]2O)[C@H](O)[C@H]1O)NC([2*])=O
- CMP [cytidine 5'-monophosphate(2−)]: CHEBI:60377; formula C9H12N3O8P, charge -2; SMILES Nc1ccn([C@@H]2O[C@H](COP(=O)([O-])[O-])[C@@H](O)[C@H]2O)c(=O)n1
- H(+) [hydron]: CHEBI:15378; formula H, charge 1; SMILES [H+]
Reaction SMILES (left to right): [1*][C@@H](O)[C@H](CO[C@@H]1O[C@H](CO)[C@@H](O[C@@H]2O[C@H](CO)[C@H](O[C@@H]3O[C@H](CO)[C@H](O)[C@H](O[C@@H]4O[C@H](CO)[C@H](O)[C@H](O[C@]5(C(=O)[O-])C[C@H](O)[C@@H](NC(C)=O)[C@]([H])([C@H](O)[C@H](O)CO)O5)[C@H]4O)[C@H]3NC(C)=O)[C@H](O)[C@H]2O)[C@H](O)[C@H]1O)NC([2*])=O.[H][C@@]1([C@H](O)[C@H](O)CO)O[C@](OP(=O)([O-])OC[C@H]2O[C@@H](N3C=CC(N)=NC3=O)[C@H](O)[C@@H]2O)(C(=O)[O-])C[C@H](O)[C@H]1NC(C)=O>>[1*][C@@H](O)[C@H](CO[C@@H]1O[C@H](CO)[C@@H](O[C@@H]2O[C@H](CO)[C@H](O[C@@H]3O[C@H](CO)[C@H](O)[C@H](O[C@@H]4O[C@H](CO)[C@H](O)[C@H](O[C@]5(C(=O)[O-])C[C@H](O)[C@@H](NC(C)=O)[C@]([H])([C@H](O)[C@@H](CO)O[C@]6(C(=O)[O-])C[C@H](O)[C@@H](NC(C)=O)[C@]([H])([C@H](O)[C@H](O)CO)O6)O5)[C@H]4O)[C@H]3NC(C)=O)[C@H](O)[C@H]2O)[C@H](O)[C@H]1O)NC([2*])=O.NC1=NC(=O)N([C@@H]2O[C@H](COP(=O)([O-])[O-])[C@@H](O)[C@H]2O)C=C1.[H+]
Status: approved, chemically balanced.
General form of 1 reaction(s):
- a ganglioside GM1b (d18:1(4E)) + CMP-N-acetyl-beta-neuraminate = a ganglioside GD1c (d18:1(4E)) + CMP + H(+) (RHEA:47576)

Enzymes curated in Swiss-Prot (3 proteins, 3 organisms):
- Mus musculus (Mouse): St8sia6, Alpha-2,8-sialyltransferase 8F (Q8K4T1; experimental; PMID:11980897)
- Homo sapiens (Human): ST8SIA6, Alpha-2,8-sialyltransferase 8F (P61647; by similarity)
- Pan troglodytes (Chimpanzee): ST8SIA6, Alpha-2,8-sialyltransferase 8F (P61648; by similarity)

Literature: PMID:11980897, PMID:9199191
